Ortholog: HEAT repeat-containing protein 5
KEGG ortholog K24814
Symbol: HEATR5, LAA1

## Functional classification
- KEGG Orthology (KO) > Brite Hierarchies > Protein families: genetic information processing > Membrane trafficking
- Membrane trafficking > Endosome - Golgi transport > Others > Aftiphilin/p200/gamma-synergin complex

## Genes in model organisms
- Homo sapiens (human): HEATR5A, HEATR5B
- Mus musculus (house mouse): Heatr5b, Heatr5a
- Drosophila melanogaster (fruit fly): CG2747
- Caenorhabditis elegans (nematode): soap-1
- Saccharomyces cerevisiae (budding yeast): LAA1
- Rattus norvegicus (rat): Heatr5b, Heatr5a
- Danio rerio (zebrafish): heatr5a, heatr5b

## References
- Zysnarski CJ et al. Adaptor protein complex-1 (AP-1) is recruited by the HEATR5 protein Laa1 and its co-factor Laa2 in yeast. J Biol Chem 294:1410-1419 (2019) PMID:30523155
